Xanthosine + Orthophosphate = Xanthine + D-Ribose 1-phosphate ( Purine nucleotides and Nucleosides metabolism )

Organism: Homo sapiens
Source: INOH (Pathway Commons 12) MI0030882

Steps:

1. Transference
Reaction: Xanthosine + Orthophosphate <=> D-Ribose 1-phosphate + Xanthine
Compartment: cell
Enzyme or catalyst: NP (PNP)
Follows, from another pathway: XMP + Pyrophosphate = Xanthine + D-5-Phospho-ribosyl 1-diphosphate ( Purine nucleotides and Nucleosides metabolism )

Genes (1): PNP